Xylan degradation in Mycosarcoma maydis (Corn smut fungus) (Ustilago maydis)

Class: Glycan degradation

Member: Endo-1,4-beta-xylanase UM03411, gene UMAG_03411, UniProt Q4P902, EC 3.2.1.8
  Endohydrolysis of (1->4)-beta-D-xylosidic linkages in xylans.
  Location: Secreted
Member: Endo-1,4-beta-xylanase 11A, gene XYN11A, UniProt Q4P0L3, EC 3.2.1.8
  Endohydrolysis of (1->4)-beta-D-xylosidic linkages in xylans. PMID:23889751
  Location: Secreted
  Function: Endo-1,4-beta-xylanase involved in the hydrolysis of xylan, a major structural heterogeneous polysaccharide found in plant biomass representing the second most abundant polysaccharide in the biosphere, after cellulose.
